2-Methylbutyrate
KEGG compound C18319
Also called: 2-Methylbutyric acid; 2-Methylbutanoic acid

Properties
- Formula: C5H10O2
- Exact mass: 102.0681
- Mol weight: 102.13

Pathways
- Protein digestion and absorption (map04974)

Classification
- Lipids > FA  Fatty acyls > FA01 Fatty Acids and Conjugates > FA0102 Branched fatty acids

Cross-references
- CAS: 116-53-0
- PubChem: 103061501
- LIPIDMAPS: LMFA01020072
- KNApSAcK: C00029461
